EC 2.4.1.132: GDP-Man:Man1GlcNAc2-PP-dolichol alpha-1,3-mannosyltransferase (BRENDA) (part 2 of 2)
Reaction: GDP-D-mannose + D-Man-beta-(1->4)-D-GlcNAc-beta-(1->4)-D-GlcNAc-diphosphodolichol = GDP + D-Man-alpha-(1->3)-D-Man-beta-(1->4)-D-GlcNAc-beta-(1->4)-D-GlcNAc-diphosphodolichol

Subunits:
- x * 44500, about, sequence calculation, x * 45000, recombinant His6-tagged enzyme, SDS-PAGE; Escherichia coli [Chen 2017]

Molecular weight:
- 85000 Da (SDS-PAGE); Saccharomyces cerevisiae [Graham 1995]
- 98500 SDS-PAGE, MW slowly increases due to glycosylation; Saccharomyces cerevisiae [Graham 1994]

pH optimum:
- 6 (assay at); Saccharomyces cerevisiae [Kämpf 2009, Li 2018]
- 6.8-7.3; Oryctolagus cuniculus [Jensen 1981]
- 7 (recombinant enzyme); Escherichia coli [Chen 2017]
- 7.2 (assay at); Saccharomyces cerevisiae [O'Reilly 2006]

pH range:
- 5-9 (activity range, donor substrate specificity, profile overview); Escherichia coli [Chen 2017]

Temperature optimum:
- 26 °C (assay at); Saccharomyces cerevisiae [Kämpf 2009]
- 30 °C (assay at); Saccharomyces cerevisiae [Li 2018]
- 37 °C (assay at); Oryctolagus cuniculus, Saccharomyces cerevisiae, Escherichia coli [Jensen 1981, Jensen 1984, Jensen 1982, O'Reilly 2006, Chen 2017]

Thermal stability:
- phosphatidylethanolamine increases heat-stability; Oryctolagus cuniculus [Jensen 1982]
- 37 °C (5 min, in 0.0225% Nonidet P-40 without substrate, about 80% loss of activity. In phosphatidylethanolamine without substrate: at least 5 min stable, after 25 min about 15% loss of activity); Oryctolagus cuniculus [Jensen 1982]

Stability:
- glycerol, 0.5% v/v, stabilizes during storage and purification; Oryctolagus cuniculus [Jensen 1981]

Storage:
- -20°C, in 0.1% v/v Nonidet P-40 and 10% v/v glycerol, at least 3 months; Oryctolagus cuniculus [Jensen 1982]
- 0-4°C, in 0.1% v/v Nonidet P-40 and 10% v/v glycerol, 24 h; Oryctolagus cuniculus [Jensen 1982]
- glycerol, 10% v/v, stabilizes during storage; Oryctolagus cuniculus [Jensen 1984, Jensen 1982]

Cloning:
- ALG2 gene encodes GDP-Man:Dol-PP-GlcNAc2Man2 alpha-1,3-mannosyltransferase, amino acid sequence; Saccharomyces cerevisiae [Shpakov 1996]
- gene ALG2; Homo sapiens [Cossins 2013]
- gene ALG2, cloning from Saccharomyces cerevisiae strain W303a, recombinant expression of wild-type and mutant N-terminal thioredoxin (Trx)-His6-tagged enzymes in Escherichia coli strain DE3; Saccharomyces cerevisiae [Li 2018]
- gene ALG2, expression analysis by quantitative RT-PCR, coexpression of Alg2 and Runx2 in COS-7 cells, both localizing to different compartments; Mus musculus [Imamura 2014]
- gene ALG2, recombinant expression of wild-type and mutat V68G enzymes in HEK-293 cells; Mus musculus [Cossins 2013]
- gene wfcD, included in the O-antigen repeating unit and O-antigen biosynthesis of Escherichia coli strain O141, genetic structure of the gene cluster, overview. Functional recombinant expression of N-terminally His6-tagged enzyme in Escherichia coli strain BL21(DE3); Escherichia coli [Chen 2017]
- hALG2 encodes an alpha-1,3-mannosyltransferase resulting in Manalpha(1-3)ManGlcNAc2-PP-dolichol; Homo sapiens [Thiel 2003]
- MNN1 gene encoding Mnn1p is cloned and sequenced; Saccharomyces cerevisiae [Yip 1994]
- MNN1, MNT2 and MNT3 genes encode alpha-1,3-mannosyltransferases, wild type and mutants carrying single and multiple combinations of the disrupted gene; Saccharomyces cerevisiae [Romero 1999]
- Mnn1p; Saccharomyces cerevisiae [Graham 1995]
- overexpression in Escherichia coli. Two Alg2 constructs are expressed and isolated, one with the N-terminal TRX domain and C-terminal His and V5 epitope tags and the other with only an N-terminal His tag; Saccharomyces cerevisiae [O'Reilly 2006]
- wild type and mutant that lacks NH2-terminal cytoplasmic tail; Saccharomyces cerevisiae [Graham 1994]

Purification:
- partial; Oryctolagus cuniculus [Jensen 1981]
- recombinant N-terminal thioredoxin (Trx)-His6-tagged wild-type and mutant ALG2s from Escherichia coli strain DE3 membranes, preparation of proteoliposomes; Saccharomyces cerevisiae [Li 2018]
- recombinant N-terminally His6-tagged enzyme from Escherichia coli strain BL21(DE3) by nickel affinity chromatography; Escherichia coli [Chen 2017]

Application:
- medicine (hALG2 is the cause of a new type of congenital disorders of glycosylation designated CDG-Ii); Homo sapiens [Thiel 2003]
- pharmacology (sreening for alpha-1,3-mannosyltransferase inhibitors and anti-fungal therapeutics); Cryptococcus neoformans [Doering 2000]
- pharmacology (target for antifungal drug discovery); Cryptococcus neoformans [Doering 1999]

Names used:
- see also EC 2.4.1.257; Saccharomyces cerevisiae [Li 2018]
- Alg2; Saccharomyces cerevisiae, Homo sapiens, Mus musculus [O'Reilly 2006, Kämpf 2009, Cossins 2013, Li 2018]
- Alg2 mannosyltransferase; Saccharomyces cerevisiae [Gao 2004, Kämpf 2009, Li 2018]
- Alg2 MTase; Saccharomyces cerevisiae [Li 2018]
- alpha-1,3-mannosyltransferase; Escherichia coli [Chen 2017]
- alpha-1,3-ManT; Escherichia coli [Chen 2017]
- asparagine-linked glycosylation 2; Mus musculus [Imamura 2014]
- GDP-Man:Dol-PP-GlcNAc2Man2 alpha-1,3-mannosyltransferase; Saccharomyces cerevisiae [Shpakov 1996]
- GDP-Man:Man1GlcNAc2-PP-dolichol mannosyltransferase; Saccharomyces cerevisiae, Homo sapiens [Thiel 2003]
- hALG2; Saccharomyces cerevisiae, Homo sapiens [Thiel 2003]
- MTase; Saccharomyces cerevisiae [Li 2018]
- scAlg2; Saccharomyces cerevisiae [Li 2018]
- WfcD; Escherichia coli [Chen 2017]

Organism:
- A [Graham 1994]

References:
[Jensen 1981] Jensen, J.W.; Schutzbach, J.S. The biosynthesis of oligosaccharide-lipids. Partial purification and characterization of mannosyltransferase II (1981), J. Biol. Chem., 256, 12899-12904.
[Jensen 1984] Jensen, J.W.; Schutzbach, J.S. Activation of mannosyltransferase II by nonbilayer phospholipids (1984), Biochemistry, 23, 1115-1119.
[Jensen 1982] Jensen, J.W.; Schutzbach, J.S. The biosynthesis of oligosaccharide-lipids. Activation of mannosyltransferase II by specific phospholipids (1982), J. Biol. Chem., 257, 9025-9029.
[Graham 1995] Graham, T.R.; Krasnov, V.A. Sorting of yeast alpha 1,3 mannosyltransferase is mediated by a lumenal domain interaction, and a transmembrane domain signal that can confer clathrin-dependent Golgi localization to a secreted protein (1995), Mol. Biol. Cell, 6, 809-824.
[Graham 1994] Graham, T.R.; Seeger, M.; Payne, G.S.; MacKay, V.L.; Emr, S.D. Clathrin-dependent localization of alpha 1,3 mannosyltransferase to the Golgi complex of Saccharomyces cerevisiae (1994), J. Cell. Biol., 127, 667-678.
[Romero 1999] Romero, P.A.; Lussier, M.; Veronneau, S.; Sdicu, A.M.; Herscovics, A.; Bussey, H. Mnt2p and Mnt3p of Saccharomyces cerevisiae are members of the Mnn1p family of alpha-1,3-mannosyltransferases responsible for adding the terminal mannose residues of O-linked oligosaccharides (1999), Glycobiology, 9, 1045-1051.
[Thiel 2003] Thiel, C.; Schwarz, M.; Peng, J.; Grzmil, M.; Hasilik, M.; Braulke, T.; Kohlschuetter, A.; von Figura, K.; Lehle, L.; Koerner, C. A new type of congenital disorders of glycosylation (CDG-Ii) provides new insights into the early steps of dolichol-linked oligosaccharide biosynthesis (2003), J. Biol. Chem., 278, 22498-22505.
[Doering 2000] Doering, T. alpha-1,3-Mannosyltransferase from Cryptococcus neoformans and other pathogenic fungi and method of screening for alpha-1,3-mannosyltransferase inhibitors and anti-fungal therapeutics (2000), PCT Int. Appl., 2000, 38pp.
[Yip 1994] Yip, C.L.; Welch, S.K.; Klebl, F.; Gilbert, T.; Seidel, P.; Grant, F.; O'Hara, P.J.; MacKay, V.L. Cloning and analysis of the Saccharomyces cerevisiae MNN9 and MNN1 genes required for complex glycosylation of secreted proteins (1994), Proc. Natl. Acad. Sci. USA, 91, 2723-2727.
[Doering 1999] Doering, T. A unique alpha-1,3-mannosyltransferase of the pathogenic fungus Cryptococcus neoformans (1999), J. Bacteriol., 181, 5482-5488.
[Shpakov 1996] Shpakov, A.O.; Derkach, K.V. Yeast dolichol-coupled mannosyltransferases. Theoretical analysis of primary structure and identification of sites homologous to other enzymes of the dolichol cycle (1996), Zh. Evol. Biokhim. Fiziol., 32, 3-18.
[Gao 2004] Gao, X.D.; Nishikawa, A.; Dean, N. Physical interactions between the Alg1, Alg2, and Alg11 mannosyltransferases of the endoplasmic reticulum (2004), Glycobiology, 14, 559-570.
[O'Reilly 2006] O'Reilly, M.K.; Zhang, G.; Imperiali, B. In vitro evidence for the dual function of Alg2 and Alg11: essential mannosyltransferases in N-linked glycoprotein biosynthesis (2006), Biochemistry, 45, 9593-9603.
[Kämpf 2009] Kämpf, M.; Absmanner, B.; Schwarz, M.; Lehle, L. Biochemical characterization and membrane topology of Alg2 from Saccharomyces cerevisiae as a bifunctional alpha1,3- and 1,6-mannosyltransferase involved in lipid-linked oligosaccharide biosynthesis (2009), J. Biol. Chem., 284, 11900-11912.
[Cossins 2013] Cossins, J.; Belaya, K.; Hicks, D.; Salih, M.A.; Finlayson, S.; Carboni, N.; Liu, W.W.; Maxwell, S.; Zoltowska, K.; Farsani, G.T.; Laval, S.; Seidhamed, M.Z.; Seidhamed, M.Z.; Donnelly, P.; Bentley, D.; McGowan, S.J.; Mueller, J.; Palace, J.; Lochmueller, H.; Beeson, D. Congenital myasthenic syndromes due to mutations in ALG2 and ALG14 (2013), Brain, 136, 944-956.
[Imamura 2014] Imamura, K.; Maeda, S.; Kawamura, I.; Matsuyama, K.; Shinohara, N.; Yahiro, Y.; Nagano, S.; Setoguchi, T.; Yokouchi, M.; Ishidou, Y.; Komiya, S. Human immunodeficiency virus type 1 enhancer-binding protein 3 is essential for the expression of asparagine-linked glycosylation 2 in the regulation of osteoblast and chondrocyte differentiation (2014), J. Biol. Chem., 289, 9865-9879.
[Chen 2017] Chen, C.; Hou, X.; Utkina, N.; Danilov, L.; Zhou, D.; Torgov, V.; Veselovsky, V.; Liu, B.; Feng, L. Identification and biochemical characterization of a novel alpha-1,3-mannosyltransferase WfcD from Escherichia coli O141 (2017), Carbohydr. Res., 443-444, 78-86 .
[Li 2018] Li, S.-T.; Wang, N.; Xu, X.-X.; Fujita, M.; Nakanishi, H.; Kitajima, T.; Dean, N.; Gao, X.-D. Alternative routes for synthesis of N-linked glycans by Alg2 mannosyltransferase (2018), FASEB J., 32, 2492-2506 .